Organisms with evidence: Eubacterium limosum, Geobacter sulfurreducens PCA, Neomoorella thermoacetica, Desulfuromonas acetoxidans DSM 684
Source: MetaCyc
The source copy stores no step order; order and directions below are inferred from shared metabolites.

Reaction steps:
1. S-adenosyl-L-methionine + 5-amino-1-(5-phospho-β-D-ribosyl)imidazole + a reduced unknown electron carrier => 5-hydroxybenzimidazole + phosphate + ammonium + formate + 5'-deoxyadenosine + L-methionine + 2 H+ + an oxidized unknown electron carrier (EC 4.1.99.23)
   enzyme: 5-hydroxybenzimidazole synthase [Eubacterium limosum], encoded by bzaB (E3GQA9) + bzaA (E3GQA8)
   enzyme: 5-hydroxybenzimidazole synthase [Geobacter sulfurreducens PCA], encoded by bzaF (GSU3005); cofactors: a [4Fe-4S] iron-sulfur cluster
   enzyme: 5-hydroxybenzimidazole synthase [Moorella thermoacetica], encoded by bzaB (Moth_1722) + bzaA (Moth_1723)
   enzyme: 5-hydroxybenzimidazole synthase [Desulfuromonas acetoxidans DSM 684], encoded by bzaF (Dace_2479); cofactors: a [4Fe-4S] iron-sulfur cluster
2. S-adenosyl-L-methionine + 5-hydroxybenzimidazole => 5-methoxybenzimidazole + S-adenosyl-L-homocysteine + H+ (EC 2.1.1.M9)
   enzyme: 5-hydroxy-benzimidazole O-methyltransferase [Eubacterium limosum], encoded by bzaC (E3GQB1)
   enzyme: 5-hydroxy-benzimidazole O-methyltransferase [Moorella thermoacetica], encoded by bzaC (A0A0K1Y1W0)
3. S-adenosyl-L-methionine + 5-methoxybenzimidazole => 5-methoxy-6-methylbenzimidazole + S-adenosyl-L-homocysteine + H+ (EC 2.1.1.M10)
   enzyme: 5-methoxy-benzimidazole C-methyltransferase [Eubacterium limosum], encoded by bzaD (E3GQB2)
4. 5-methoxy-6-methylbenzimidazole => 5,6-dimethylbenzimidazole
   enzyme: anaerobic 5,6-dimethylbenzimidazole synthase [Eubacterium limosum], encoded by bzaE (E3GQB3)

Genes (6): bzaB, bzaA, bzaF, bzaC, bzaD, bzaE

Pathway name: 5,6-dimethylbenzimidazole biosynthesis II (anaerobic)

Identifier: PWY-7729
Synonyms: DMB biosynthesis II
Pathway class: 5,6-Dimethylbenzimidazole Biosynthesis
Expected taxonomic range: Bacteria
